Enzyme: ferredoxin---NAD+ oxidoreductase (H+-transporting)
EC 7.1.1.11
Class: Translocases > Catalysing the translocation of protons > Linked to oxidoreductase reactions
Systematic name: ferredoxin:NAD+ oxidoreductase (H+-transporting)
Also called: Rnf complex (ambiguous); H+-translocating ferredoxin:NAD+ oxidoreductase

## Reaction
2 reduced ferredoxin [iron-sulfur] cluster + NAD+ + H+ + 2 H+[side 1] = 2 oxidized ferredoxin [iron-sulfur] cluster + NADH + 2 H+[side 2]

## Substrates
reduced ferredoxin [iron-sulfur] cluster; NAD+; H+; H+[side 1]

## Products
oxidized ferredoxin [iron-sulfur] cluster; NADH; H+[side 2]

## Comment
This iron-sulfur and flavin-containing electron transport complex, isolated from some anaerobic bacteria, couples the energy from reduction of NAD+ by ferredoxin to pumping protons out of the cell, generating a proton motive force across the cytoplasmic membrane. Most similar complexes pump sodium ions rather than protons [cf. EC 7.2.1.2, ferredoxin---NAD+ oxidoreductase (Na+-transporting)].

## Orthologs
H+/Na+-translocating ferredoxin:NAD+ oxidoreductase subunit C (rnfC, K03615): E. coli rsxC
H+/Na+-translocating ferredoxin:NAD+ oxidoreductase subunit B (rnfB, K03616): E. coli rsxB
H+/Na+-translocating ferredoxin:NAD+ oxidoreductase subunit D (rnfD, K03614): E. coli rsxD

## History
EC 7.1.1.11 created 2021

## References
Tremblay PL et al. The Rnf complex of Clostridium ljungdahlii is a proton-translocating ferredoxin:NAD+ oxidoreductase essential for autotrophic growth. mBio 4:e00406-12 (2012) PMID:23269825
Wang L et al. The role of Rnf in ion gradient formation in Desulfovibrio alaskensis. PeerJ 4:e1919 (2016) PMID:27114876
